Neuroinflammation leads to Impairment, Learning and memory
Key event relationship 3255, AOP-Wiki
Upstream event: Neuroinflammation
Downstream event: Impairment, Learning and memory

Part of:
- Binding and activation of GPER leading to learning and memory impairments (AOP 535)